probable transcriptional regulator (PA1128)

Organism: Pseudomonas aeruginosa PAO1
Location: Cytoplasmic
General function: regulation of transcription, DNA-templated
Specific function: sequence-specific DNA binding transcription factor activity